Regulon: SCO0310 regulon
Species: Streptomyces coelicolor A3(2)
Database: Abasy Atlas

Targets (1):
- actII-4 (SCO5085), actinorhodin cluster activator protein: weak evidence
